# Condurango glycoside A
KEGG compound C17553

## Properties
- Formula: C53H78O17
- Exact mass: 986.5239
- Mol weight: 987.1762

## Classification
- Glycosides > O-glycosides > Saponins > Steroid

## Cross-references
- CAS: 11051-90-4
- PubChem: 96023898
- ChEBI: 81180
